Organism: Homo sapiens

Regulation collected from pathway and interaction resources:
1. FOXP3 (Forkhead box protein P3) regulates transcription of [this gene product] [HTRIdb; PMID 20554955]
2. Binding partners, no direction known: GDF9 [HPRD, SPIKE; PMID 16169070, 16713569]; TADA3 [HPRD, SPIKE; PMID 16169070, 16713569]; UBQLN4 [HPRD, SPIKE; PMID 16713569]

Intercellular roles and location: ecm, extracellular, intracellular, secreted, transmembrane

Target: ADPGK
Identifier: Q9BRR6
Protein name: ADP-dependent glucokinase